Antxr2 (MGI:MGI:1919164)
Organism: Mus musculus
Type: Gene Ontology causal activity model

Annotated activities:
- Antxr2 acts causally upstream of or within reproductive process [PMID 19617532]
Other statements:
- Antxr2 (located in cell surface) [PMID 23716698]
- Antxr2 (located in external side of plasma membrane) [PMID 23716698]
- Antxr2 (located in membrane) [PMID 19617532]